MetaCyc pathway: propanoyl-CoA degradation II

5 reactions in ModelSEED biochemistry, ordered through shared intermediates.

1. rxn02181 | 3-Hydroxypropionyl-CoA hydro-lyase | 3-Hydroxypropanoyl-CoA <=> H2O + Acrylyl-CoA | EC 4.2.1.116, 4.2.1.17; dG'0 0.7 +/- 0.5 kcal/mol (eQuilibrator)
2. rxn02261 | R03158 | H2O + 3-Hydroxypropanoyl-CoA => CoA + H+ + Hydracrylic acid | EC 3.1.2.4
3. rxn01174 | 3-hydroxypropanoate:NAD+ oxidoreductase | NAD + Hydracrylic acid <=> NADH + H+ + 3-Oxopropanoate | EC 1.1.1.59; dG'0 2.8 +/- 0.0 kcal/mol (openTECR)
4. rxn00501 | 3-Oxopropanoate:NAD+ oxidoreductase (decarboxylating, CoA-acetylating) | NAD + CoA + 3-Oxopropanoate <=> NADH + CO2 + Acetyl-CoA | EC 1.2.1.18, 1.2.1.27
5. rxn42517 | propionyl-CoA oxidase | O2 + Propionyl-CoA => H2O2 + Acrylyl-CoA

Classes: Propanoate Degradation; Carboxylate Degradation; Degradation/Utilization/Assimilation